Organism: Rattus norvegicus
Source: CORUM 5.0

Subunits:
- Dpysl2
- Kif5a
- Kif5b
- Klc1
- Ntrk2
- Rab27b
- Sytl1

Complex: TrkB-Slp1-Rab27b-Crmp2-Kinesin-1 complex